SBML model, repository BIOIN401/Project14-T2PW: Pathway1

Organism: Homo sapiens

Compartments: Homo sapiens, Endoplasmic Reticulum

Species
- 2,3-oxidosqualene: symbol Compound2; initial 1; PubChem 5366020
- lanosterol: symbol Compound3; initial 1; HMDB HMDB0001251; KEGG C01724; PubChem 246983; CHEBI:16521
- Lanosterol synthase: symbol ProteinComplex1; initial 1; UniProt P48449 LSS
- Lanosterol synthase: symbol Protein9660; initial 1; UniProt P48449 LSS
- 4,4-dimethylcholesta-8(9),14,24-trien-3β-ol: symbol Compound4; initial 1
- Lanosterol 14-alpha demethylase: symbol ProteinComplex2; initial 1; UniProt Q16850 CYP51A1
- Lanosterol 14-alpha demethylase: symbol Protein9661; initial 1; UniProt Q16850 CYP51A1
- desmosterol: symbol Compound5; initial 1; HMDB HMDB0002719; KEGG C01802; PubChem 439577; CHEBI:17737
- cholesterol: symbol Compound1; initial 1; HMDB HMDB0000067; KEGG C00187; PubChem 5997; CHEBI:16113
- Delta(24)-sterol reductase: symbol ProteinComplex3; initial 1; UniProt Q15392 DHCR24
- Delta(24)-sterol reductase: symbol Protein9663; initial 1; UniProt Q15392 DHCR24
- Methylsterol monooxygenase 1: symbol ProteinComplex4; initial 1; UniProt Q15800 MSMO1
- Methylsterol monooxygenase 1: symbol Protein9662; initial 1; UniProt Q15800 MSMO1

Reactions
1. 2,3-oxidosqualene → lanosterol (biochemical reaction): 2,3-oxidosqualene => lanosterol
   enzymatic catalyst: Lanosterol synthase (ProteinComplex1)
2. lanosterol → 4,4-dimethylcholesta-8(9),14,24-trien-3β-ol (biochemical reaction): lanosterol => 4,4-dimethylcholesta-8(9),14,24-trien-3β-ol
   enzymatic catalyst: Lanosterol 14-alpha demethylase (ProteinComplex2)
3. desmosterol → cholesterol (biochemical reaction): desmosterol => cholesterol
   enzymatic catalyst: Delta(24)-sterol reductase (ProteinComplex3)
4. 4,4-dimethylcholesta-8(9),14,24-trien-3β-ol → cholesterol (biochemical reaction): 4,4-dimethylcholesta-8(9),14,24-trien-3β-ol => cholesterol
   enzymatic catalyst: Methylsterol monooxygenase 1 (ProteinComplex4)